Caption: Mevalonate (MVA) and Juvenile Hormone (JH) biosynthetic steps and the proposed pathway for the formation of the aggregation pheromone murgantiol. Multiple enzyme conversions are represented with dashed arrows.
Paper: A Transcriptome Survey Spanning Life Stages and Sexes of the Harlequin Bug, Murgantia histrionica. Michael E. Sparks, et al. Insects. 2017 Jun;8(2):55. PMC5492069, F1
Pathway figure: Mevalonate (MVA) and Juvenile Hormone (JH) biosynthetic steps and the proposed pathway for the formation of the aggregation pheromone murgantiol
